CMP-3-deoxy-D-manno-octulosonate biosynthesis in Salmonella gallinarum (strain 287/91 / NCTC 13346)

Class: Nucleotide-sugar biosynthesis

Sub-pathway: CMP-3-deoxy-D-manno-octulosonate from 3-deoxy-D-manno-octulosonate and CTP
Step 1 of 1: 3-deoxy-manno-octulosonate cytidylyltransferase, gene kdsB (SG0930), UniProt B5R8K5, EC 2.7.7.38
  3-deoxy-alpha-D-manno-oct-2-ulosonate + CTP = CMP-3-deoxy-beta-D-manno-octulosonate + diphosphate [RHEA:23448]
  Location: Cytoplasm
  Function: Activates KDO (a required 8-carbon sugar) for incorporation into bacterial lipopolysaccharide in Gram-negative bacteria.
  Evidence for the pathway: by sequence model
